Regulator: MYB (MYB proto-oncogene, transcription factor)
Species: Homo sapiens
Database: CollecTRI2
Regulator class: DNA-binding transcription factor
Content: signed links from curated resources and from text mining of abstracts (ExTRI2); counts in brackets are statements of an increase or a decrease

Activated targets (216):
- POLA1: ExTRI2 (5 up, 0 down); PMID 1408140, 1511186
- COL1A2: ExTRI2, TRRUST (5 up, 0 down); PMID 9989795, 12424255
- SP3: ExTRI2, TRRUST, TFactS, DoRothEA_A (3 up, 0 down); PMID 18342022, 16024108
- PKMYT1 (protein kinase, membrane associated tyrosine/threonine 1): ExTRI2; PMID 35461324
- CCND1: ExTRI2, NTNU Curated (4 up, 0 down); PMID 15922873, 27197202, 34616668
- CTSD: ExTRI2, NTNU Curated (2 up, 0 down); PMID 22439866
- MYC: ExTRI2, TRRUST, DoRothEA_A (27 up, 0 down); PMID 1594249, 11259163, 16088151, 19609274, 17587615, 1497659, 10688644, 1588953 and 15 more
- ID4 (inhibitor of DNA binding 4): ExTRI2; PMID 19957534
- PIM1: ExTRI2; PMID 11080157
- ITGB1: ExTRI2 (2 up, 0 down); PMID 31928012, 28012106
- IL4: ExTRI2, CytReg (3 up, 0 down); PMID 22039304, 20484083
- ACTG2: GEREDB; PMID 10666057
- NMU: ExTRI2, TRRUST, DoRothEA_A; PMID 15187020, 21378276, 17344210
- NTRK1: ExTRI2 (3 up, 0 down); PMID 28418072, 35865433
- LGR5: ExTRI2; PMID 21997934, 25290188
- ITGAX: ExTRI2 (3 up, 1 down); PMID 9419419, 9250811, 7579338
- CAT: ExTRI2 (3 up, 0 down); PMID 2482227, 9361007
- FUT8: ExTRI2; PMID 23609441
- MIR17HG: ExTRI2; PMID 30076175
- SHH (sonic hedgehog signaling molecule): ExTRI2; PMID 27246849
- CSF2: ExTRI2, GEREDB (2 up, 0 down); PMID 7688794, 28012106
- IL7: TRRUST; PMID 11675351
- HOXA9: ExTRI2; PMID 20093773
- CSF2RB: ExTRI2; PMID 34062116
- RELA: ExTRI2; PMID 27354262
- KLF1: ExTRI2, HTRI, TRRUST, DoRothEA_A (7 up, 0 down); PMID 20686118, 29475801, 25857263
- ABCC10: ExTRI2; PMID 37218648
- CCNE1: ExTRI2 (4 up, 0 down); PMID 25934694
- RAG2: ExTRI2, TRRUST, TFactS, GOA, NTNU Curated, Pavlidis2021, DoRothEA_A (17 up, 0 down); PMID 12044781, 12244173, 11094072, 11781241, 15094381
- BCL2: ExTRI2, TRRUST, NTNU Curated, DoRothEA_A (28 up, 4 down); PMID 11675351, 20659323, 16088151, 22101269, 9823328, 8946913, 21795403, 10692454 and 26 more
- MAPK8: ExTRI2; PMID 21953443
- UGT1A4: ExTRI2 (2 up, 0 down); PMID 24298433
- IGF1: ExTRI2, GEREDB, NTNU Curated (8 up, 0 down); PMID 19427836, 1990279, 1657376, 11973331
- EGR1: ExTRI2, GEREDB (2 up, 0 down); PMID 11739171
- TPX2: ExTRI2; PMID 23333597
- VAV1: ExTRI2 (4 up, 0 down); PMID 22253833, 24905577, 10760587
- IGF2: ExTRI2, GEREDB (3 up, 0 down); PMID 19427836
- IL7R: ExTRI2 (2 up, 0 down); PMID 20130238, 29654210, 19843942
- COL2A1: ExTRI2; PMID 25845979
- CYP3A5: ExTRI2; PMID 37218648
- PCNA: ExTRI2, NTNU Curated; PMID 1712444, 1944282
- IGFBP5: ExTRI2 (4 up, 0 down); PMID 11973331, 18809517
- SNAI2: ExTRI2, NTNU Curated (4 up, 1 down); PMID 22101269, 20622260, 31570789
- CXCL12: ExTRI2, HTRI, CytReg (6 up, 0 down); PMID 20043041
- MMP13: ExTRI2; PMID 37701782
- PPM1H: ExTRI2; PMID 35007327
- MPO: ExTRI2 (4 up, 0 down); PMID 18435917, 9271390, 11259163, 26608132, 12032776
- IL13: ExTRI2, CytReg (5 up, 0 down); PMID 22039304
- SOX9: ExTRI2 (2 up, 0 down); PMID 25845979
- FLNB: ExTRI2; PMID 31928012
- MIR130A: ExTRI2 (3 up, 0 down); PMID 32821162, 30206227
- SPP1: ExTRI2, HTRI (4 up, 0 down); PMID 18459127, 29416593, 21190594, 23838059
- MEIS1: ExTRI2; PMID 20093773
- AXIN2 (axin 2): ExTRI2; PMID 27197202
- FZD2: ExTRI2; PMID 33292271
- EBF1: ExTRI2; PMID 19843942
- MIR200A: ExTRI2; PMID 24067373
- IL33R: ExTRI2 (3 up, 0 down); PMID 28418072, 35865433
- ABCA2: ExTRI2; PMID 37218648
- BCL2L1: ExTRI2, GEREDB (8 up, 0 down); PMID 20142358, 22431717, 34616668, 28903040, 24257756, 11290547
- CD8A: ExTRI2, GEREDB; PMID 12941699, 21948191
- KITLG: ExTRI2, GEREDB (5 up, 0 down); PMID 7688794, 11259170
- CCNA1 (cyclin A1): ExTRI2, HTRI, TRRUST, DoRothEA_A (7 up, 0 down); PMID 10590070, 11264176
- CA1: ExTRI2, GEREDB; PMID 16407849
- MIR155HG: ExTRI2 (3 up, 0 down); PMID 21296997, 37580908
- BDNF: ExTRI2; PMID 26912258
- ADA: ExTRI2 (2 up, 0 down); PMID 17587615, 18408764, 17344210
- IL15: ExTRI2, TRRUST (2 up, 0 down); PMID 11675351
- SOX2: ExTRI2; PMID 17901403
- KMT2A: ExTRI2; PMID 16866870
- MECOM (MDS1 and EVI1 complex locus): ExTRI2 (2 up, 0 down); PMID 33980539
- ENPP3: ExTRI2; PMID 35865433
- TK1 (thymidine kinase 1): TRRUST, DoRothEA_A (2 up, 0 down); PMID 1944282
- FGF2: ExTRI2, GEREDB (3 up, 0 down); PMID 9372243
- CCL23: ExTRI2; PMID 28418072
- MIR145: ExTRI2; PMID 30169548
- DUSP6: ExTRI2, NTNU Curated (4 up, 0 down); PMID 24978307
- CD34: ExTRI2, TRRUST, GEREDB, NTNU Curated, DoRothEA_A (16 up, 0 down); PMID 7523384, 9766450, 7509358, 8798443, 7987850, 10656693, 8630382, 35865433 and 2 more
- ELANE: ExTRI2, TRRUST, GOA, GEREDB, NTNU Curated, DoRothEA_A (10 up, 1 down); PMID 16247445, 10233885, 8756629, 9192779, 34076894, 14732495, 8035830, 17347301
- EPHB2: ExTRI2; PMID 27504909
- ATG5: ExTRI2; PMID 26661713
- MCM3: ExTRI2; PMID 23098454
- LMO2: ExTRI2, HTRI, TRRUST, DoRothEA_A (6 up, 0 down); PMID 20686118, 25857263, 22393465
- CCND3: ExTRI2; PMID 29233926
- PAX6 (paired box 6): ExTRI2, GEREDB (4 up, 0 down); PMID 7838532, 9371644, 17901403, 34428276
- LCK: TRRUST, GEREDB, DoRothEA_A (3 up, 0 down); PMID 7970721
- DDR2: ExTRI2 (2 up, 0 down); PMID 28754957
- IL5: CytReg; PMID 22039304
- YAP1: ExTRI2 (3 up, 0 down); PMID 27765671
- BCL2L11: ExTRI2 (2 up, 1 down); PMID 16162916, 29654210, 17702754
- GJA1: ExTRI2; PMID 36595497
- MAGI1: ExTRI2; PMID 31352641
- ERBIN: ExTRI2, NTNU Curated (6 up, 0 down); PMID 22880131
- ABCB5: ExTRI2; PMID 37218648
- TAL1: ExTRI2 (5 up, 0 down); PMID 38102337, 36650499, 25394790, 36632736, 26562774
- PROM1: ExTRI2; PMID 10833669
- FOXP3: ExTRI2 (3 up, 0 down); PMID 20414968, 20931702
- HSPA5: ExTRI2 (4 up, 0 down); PMID 15778089, 27622014, 21948968, 24220303
- IFNB1: ExTRI2; PMID 37478172
- TNFSF11: ExTRI2; PMID 31409771
- CLU: ExTRI2, NTNU Curated; PMID 10770937
- MIR520H: ExTRI2; PMID 30158641
- IGF1R: ExTRI2, GEREDB (5 up, 0 down); PMID 10465027, 19427836, 1657376, 23675407
- CISH: ExTRI2, GEREDB; PMID 19036881
- HAPLN1: ExTRI2; PMID 25587024
- LIN28A: ExTRI2; PMID 23079661
- PAX9: ExTRI2; PMID 18979497
- GFI1: ExTRI2 (2 up, 1 down); PMID 21317192, 24121275, 33958723, 37082582
- FBXO7: ExTRI2; PMID 33774278
- SPHK1: ExTRI2; PMID 23328083
- MYBL2: ExTRI2; PMID 8041607, 2065336, 1984793, 35313552, 10022815, 3060855, 20857481
- MMP9 (matrix metallopeptidase 9): ExTRI2; PMID 22439866, 37701782
- MYOCD: ExTRI2; PMID 27174098
- COL1A1: ExTRI2, TRRUST, DoRothEA_A (3 up, 0 down); PMID 9989795, 9024776
- AR: GEREDB, NTNU Curated (2 up, 0 down); PMID 18945670
- KDR: ExTRI2; PMID 22116818
- ADM (adrenomedullin): ExTRI2; PMID 27246849
- TRDC: ExTRI2; PMID 30877169, 36059467
- MIR141: ExTRI2; PMID 24067373
- MYBL1: ExTRI2 (2 up, 0 down); PMID 2065336, 7987850, 34413003
- PDCD4: ExTRI2, TRRUST, GEREDB (2 up, 0 down); PMID 23606399, 12082539, 11313950, 12894233
- GATA1: ExTRI2, NTNU Curated (4 up, 1 down); PMID 8806693, 8630382, 11001896, 8570210
- CXCR4: ExTRI2, NTNU Curated (2 up, 0 down); PMID 21261996
- SENP1: ExTRI2 (2 up, 0 down); PMID 37468105
- ACTA2: ExTRI2, NTNU Curated (2 up, 0 down); PMID 10666057, 30896785
- INHBA: ExTRI2; PMID 31928012
- HIPK3: ExTRI2; PMID 29549306
- CDK1: ExTRI2, NTNU Curated (7 up, 0 down); PMID 8270002, 8420994, 9416832, 1511186, 2237430, 9012818
- TOP2A: ExTRI2 (10 up, 0 down); PMID 9379678, 9045645, 18778717, 27058040, 21382456, 27014808
- BMP2: ExTRI2; PMID 28012106
- MIMT1: ExTRI2, NTNU Curated (24 up, 1 down); PMID 1425593, 9714701, 8491193, 19646965, 1741383, 8657104, 17950008, 9737692 and 16 more
- ANPEP: ExTRI2, TRRUST, GEREDB, DoRothEA_A (9 up, 1 down); PMID 10477683, 9419419, 7721782, 9566892, 9786929
- VIM: ExTRI2, GEREDB (3 up, 1 down); PMID 16831196, 20622260, 30896785
- GATA2 (GATA binding protein 2): ExTRI2 (2 up, 0 down); PMID 22393465, 8630382, 33980539
- VDR: ExTRI2, GEREDB (2 up, 0 down); PMID 11432806
- ANK1: ExTRI2, GOA (2 up, 0 down); PMID 25857263
- CTSG: ExTRI2, TRRUST, TFactS, DoRothEA_A (2 up, 0 down); PMID 16019164
- CITED2 (Cbp/p300 interacting transactivator with ED-rich tail 2): ExTRI2; PMID 21317192
- BIRC5: ExTRI2; PMID 22513242
- LMO1 (LIM domain only 1): ExTRI2; PMID 28260788
- LYZ: ExTRI2, GEREDB (8 up, 0 down); PMID 20524209, 17959653, 7684005, 17950008, 11716756
- AVPR2: ExTRI2; PMID 30636551
- CDK6: ExTRI2; PMID 29233926
- RALBP1: ExTRI2; PMID 23419874
- PPARGC1A: ExTRI2 (2 up, 0 down); PMID 31066170, 31968688
- NOX1: ExTRI2; PMID 27107996
- MAPK1: ExTRI2; PMID 19427836
- BCYRN1: ExTRI2; PMID 35136029
- CD79A: ExTRI2; PMID 1409581
- WNT5A: ExTRI2 (2 up, 0 down); PMID 33603066
- MIR200B: ExTRI2; PMID 24067373
- ENO1: ExTRI2; PMID 31928012
- CXCR6: ExTRI2 (2 up, 0 down); PMID 37762093
- EGFR: ExTRI2; PMID 9692551, 27354262
- CEBPB: ExTRI2, NTNU Curated (8 up, 1 down); PMID 15195136, 10542314, 21317192, 17950008, 11739171, 33958723, 35032593
- SRSF2: ExTRI2, TFactS (2 up, 0 down); PMID 1465383, 8302870, 12354938
- BRCA1 (BRCA1 DNA repair associated): ExTRI2, NTNU Curated (6 up, 0 down); PMID 20364308, 30971760, 15899382
- MIR150: ExTRI2 (2 up, 0 down); PMID 33815136, 36410437
- KIT: ExTRI2, GEREDB (7 up, 2 down); PMID 16484593, 9416832, 9490676, 7539532, 8891342, 17952366, 21785271, 27161149 and 3 more
- MAPK9: ExTRI2; PMID 21953443
- COMP: ExTRI2; PMID 28012106
- MSLN: ExTRI2 (3 up, 0 down); PMID 21793718, 18288364
- GBX2: ExTRI2, GEREDB (2 up, 0 down); PMID 9346236
- OVOL1: ExTRI2, NTNU Curated (2 up, 0 down); PMID 17311813
- MIR429 (microRNA 429): ExTRI2; PMID 24067373
- MCM7: ExTRI2; PMID 23098454
- PLOD2: ExTRI2, GEREDB (3 up, 0 down); PMID 20604837
- BUB1: ExTRI2; PMID 38112379, 35659274
- ETV6: ExTRI2; PMID 16866870
- VEGFA: ExTRI2, GEREDB (4 up, 2 down); PMID 16650815, 33815136, 34616668
- GSTP1: ExTRI2; PMID 18632608
- TOM1: ExTRI2; PMID 14563850, 9576918, 9657674, 10329004, 27206884
- LMOD1: ExTRI2; PMID 22431717
- GSTM1: ExTRI2, TRRUST, SIGNOR, DoRothEA_A (6 up, 0 down); PMID 14576818, 16507773
- ESPL1: ExTRI2; PMID 26937281
- L3MBTL1: ExTRI2; PMID 30483774
- SKI (SKI proto-oncogene): ExTRI2 (3 up, 0 down); PMID 29854289
- FN1: ExTRI2 (2 up, 0 down); PMID 20622260, 12424255
- GATA3 (GATA binding protein 3): ExTRI2, TRRUST, GOA (4 up, 0 down); PMID 20484083, 17641686, 22039304
- AKT1: ExTRI2; PMID 19427836
- AURKA: ExTRI2; PMID 23333597
- FLT3: ExTRI2 (2 up, 0 down); PMID 23340802, 26382271, 32277682, 8630382
- HDC: ExTRI2; PMID 9192736
- PTGS2: ExTRI2, GEREDB, NTNU Curated (3 up, 0 down); PMID 10766162, 15867358, 31205515, 24694232, 21785271, 14552705, 26193871
- MMP11 (matrix metallopeptidase 11): ExTRI2; PMID 8764076, 8995644
- MAT2A: ExTRI2, TRRUST, GEREDB, NTNU Curated, DoRothEA_A (12 up, 0 down); PMID 11427482, 11115410, 21406062, 17587615
- SOX10: ExTRI2 (2 up, 0 down); PMID 21775416
- USP22: ExTRI2; PMID 31007754
- HOXB4: ExTRI2; PMID 16866870
- TCF7: ExTRI2; PMID 30778251
- SCARNA13: ExTRI2; PMID 31101763
- ITPR1: ExTRI2, TFactS, NTNU Curated (3 up, 0 down); PMID 20100814, 17363689
- MYB: HTRI, TRRUST, NTNU Curated (3 up, 2 down); PMID 7655015, 10815807, 11080802, 1511186, 1944282
- NKX6-3: ExTRI2; PMID 30308041
- VCAN: ExTRI2; PMID 25587024
- TRHR (thyrotropin releasing hormone receptor): ExTRI2, NTNU Curated (3 up, 0 down); PMID 12628004
- LDHC: ExTRI2; PMID 21998171
- SFTPA1: ExTRI2, GEREDB (2 up, 0 down); PMID 10488087
- BECN1: ExTRI2; PMID 26661713
- HIF1A: ExTRI2; PMID 36592158
- MNDA: ExTRI2; PMID 9136080
- HSPA4: ExTRI2 (7 up, 0 down); PMID 8510924, 2482227
- IL6: ExTRI2; PMID 29416593, 35426794, 22547990
- FOXJ1: ExTRI2, NTNU Curated (3 up, 0 down); PMID 24048590
- CD40: ExTRI2; PMID 22547990
- PAX7: ExTRI2; PMID 31430446
- CLEC4G: ExTRI2, TRRUST (3 up, 0 down); PMID 19111020, 7165556
- PDGFRA (platelet derived growth factor receptor alpha): ExTRI2; PMID 22116818
- WT1: ExTRI2, TRRUST, GEREDB, DoRothEA_A (6 up, 0 down); PMID 18064385, 15752709, 9361007, 35653587
- CDK4: ExTRI2; PMID 11080157
- PRTN3: ExTRI2, NTNU Curated (4 up, 1 down); PMID 11290610, 10677505, 9925946, 26608132
- MMP3: ExTRI2; PMID 23483952, 35339097
- FOS: ExTRI2; PMID 31338937, 36595497
- CDO1: ExTRI2, TRRUST; PMID 18033314, 29144989
- TOPBP1: ExTRI2; PMID 30971760
- PALB2: ExTRI2; PMID 30971760

Repressed targets (74):
- ACTA1 (actin alpha 1, skeletal muscle): ExTRI2; PMID 27226027
- ACTN2 (actinin alpha 2): ExTRI2; PMID 24204667
- AICDA (activation induced cytidine deaminase): ExTRI2; PMID 23613851
- ALOX5 (arachidonate 5-lipoxygenase): ExTRI2, NTNU Curated (0 up, 5 down); PMID 9068066, 29229677
- ATP2B1 (ATPase plasma membrane Ca2+ transporting 1): ExTRI2, NTNU Curated (0 up, 12 down); PMID 10722757, 12769662, 12660151
- ATP2B4 (ATPase plasma membrane Ca2+ transporting 4): ExTRI2 (0 up, 4 down); PMID 12660151, 9227424
- BAX (BCL2 associated X, apoptosis regulator): ExTRI2; PMID 22431717, 8616838
- BMF (Bcl2 modifying factor): ExTRI2; PMID 29654210
- BMI1 (BMI1 proto-oncogene, polycomb ring finger): ExTRI2 (1 up, 1 down); PMID 21960247, 32453568, 33884195
- CCNB1 (cyclin B1): ExTRI2, HTRI, NTNU Curated (4 up, 2 down); PMID 17242210, 26812885, 21261996, 21793718, 18227349, 18288364
- CCR2 (C-C motif chemokine receptor 2): ExTRI2; PMID 37478172
- CD4 (CD4 molecule): ExTRI2, TRRUST, NTNU Curated, DoRothEA_A (4 up, 5 down); PMID 11287612, 1347906, 8398978, 12941699, 9183017, 21948191
- CDH1 (cadherin 1): ExTRI2, NTNU Curated (0 up, 4 down); PMID 22101269, 20622260, 30896785
- CDH2 (cadherin 2): ExTRI2 (1 up, 1 down); PMID 20622260, 30896785
- CDKN1A (cyclin dependent kinase inhibitor 1A): ExTRI2, NTNU Curated (0 up, 2 down); PMID 8616838
- CDKN2B (cyclin dependent kinase inhibitor 2B): ExTRI2 (1 up, 2 down); PMID 11259171, 11593429
- CEBPA (CCAAT enhancer binding protein alpha): ExTRI2, TRRUST, DoRothEA_A; PMID 10706719, 17950008, 25938608
- CKM (creatine kinase, M-type): ExTRI2; PMID 24204667
- CSF1R (colony stimulating factor 1 receptor): ExTRI2 (2 up, 1 down); PMID 7964503, 28760770
- CSF3R (colony stimulating factor 3 receptor): ExTRI2, TRRUST (1 up, 2 down); PMID 7964503, 17347301
- CXCR3 (C-X-C motif chemokine receptor 3): ExTRI2; PMID 28423310
- CYLD (CYLD lysine 63 deubiquitinase): ExTRI2; PMID 32821162
- CYP1A2 (cytochrome P450 family 1 subfamily A member 2): ExTRI2; PMID 37218648
- DCTN6 (dynactin subunit 6): ExTRI2; PMID 22431717
- DTX4 (deltex E3 ubiquitin ligase 4): ExTRI2 (0 up, 3 down); PMID 37032653
- ERBB2 (erb-b2 receptor tyrosine kinase 2): ExTRI2, TRRUST, NTNU Curated, DoRothEA_A (0 up, 12 down); PMID 2577338, 7721862, 21793718
- ERVW-1 (endogenous retrovirus group W member 1, envelope): ExTRI2 (1 up, 2 down); PMID 24013223, 25765430
- ETS2 (ETS proto-oncogene 2, transcription factor): NTNU Curated; PMID 16909100
- FOXO1 (forkhead box O1): ExTRI2; PMID 28373291
- GMNN (geminin DNA replication inhibitor): ExTRI2; PMID 30483774
- HBG1 (hemoglobin subunit gamma 1): ExTRI2, GEREDB, NTNU Curated (1 up, 10 down); PMID 16631597, 21092141, 28971909, 16861354, 29143315, 37895276, 32755585, 35935529 and 3 more
- HNRNPLL (heterogeneous nuclear ribonucleoprotein L like): ExTRI2 (1 up, 2 down); PMID 34286904
- ICAM1 (intercellular adhesion molecule 1): ExTRI2, TRRUST (2 up, 1 down); PMID 21953443
- IGFBP3 (insulin like growth factor binding protein 3): ExTRI2, GEREDB (1 up, 2 down); PMID 19427836
- IGKV1D-22 (immunoglobulin kappa variable 1D-22 (pseudogene)): ExTRI2; PMID 25746835
- IL1A (interleukin 1 alpha): ExTRI2; PMID 33621853
- IL5RA (interleukin 5 receptor subunit alpha): ExTRI2; PMID 29645346
- INTS7 (integrator complex subunit 7): ExTRI2, TFactS, GEREDB (0 up, 3 down); PMID 18213392
- ITGAM (integrin subunit alpha M): ExTRI2 (0 up, 2 down); PMID 9419419, 29645346
- JUNB (JunB proto-oncogene, AP-1 transcription factor subunit): ExTRI2; PMID 21317192
- LRRN1 (leucine rich repeat neuronal 1): ExTRI2; PMID 24204667
- LZTR1 (leucine zipper like post translational regulator 1): ExTRI2; PMID 33028809
- MAF (MAF bZIP transcription factor): ExTRI2 (0 up, 3 down); PMID 25857263, 31894879
- MAFB (MAF bZIP transcription factor B): ExTRI2, NTNU Curated (0 up, 6 down); PMID 17548468, 37996430, 31894879
- MIR1258 (microRNA 1258): ExTRI2; PMID 30734471
- MIR148A (microRNA 148a): ExTRI2; PMID 21455217
- MIR200C (microRNA 200c): ExTRI2 (1 up, 1 down); PMID 24067373, 37807322
- MIR601 (microRNA 601): ExTRI2 (0 up, 2 down); PMID 35461324
- MMP1 (matrix metallopeptidase 1): ExTRI2, NTNU Curated (0 up, 2 down); PMID 22439866
- MYCN (MYCN proto-oncogene, bHLH transcription factor): ExTRI2; PMID 30483774
- MYH8 (myosin heavy chain 8): ExTRI2; PMID 24204667
- MYOD1 (myogenic differentiation 1): ExTRI2; PMID 16055116
- MYOG (myogenin): ExTRI2; PMID 24204667
- NDRG2 (NDRG family member 2): ExTRI2 (0 up, 2 down); PMID 30206227
- NFIB (nuclear factor I B): ExTRI2; PMID 19841262
- NR3C1 (nuclear receptor subfamily 3 group C member 1): ExTRI2, HTRI, TRRUST, NTNU Curated, DoRothEA_A (2 up, 1 down); PMID 16263717, 22516378, 15044598, 20831260
- NRAS (NRAS proto-oncogene, GTPase): ExTRI2, GEREDB (0 up, 2 down); PMID 9244354
- PRKCA (protein kinase C alpha): ExTRI2; PMID 7741754
- QKI (QKI, KH domain containing RNA binding): ExTRI2; PMID 36592415
- RUNX1 (RUNX family transcription factor 1): ExTRI2, Pavlidis2021 (1 up, 2 down); PMID 21317192, 16866870
- RUVBL2 (RuvB like AAA ATPase 2): ExTRI2; PMID 31138842
- S100A4 (S100 calcium binding protein A4): ExTRI2, NTNU Curated (1 up, 1 down); PMID 24174222
- S100A9 (S100 calcium binding protein A9): ExTRI2; PMID 9717674
- SND1 (staphylococcal nuclease and tudor domain containing 1): ExTRI2, NTNU Curated; PMID 21883551, 30321081, 21261996
- SOCS3 (suppressor of cytokine signaling 3): ExTRI2; PMID 29654210
- SPI1 (Spi-1 proto-oncogene): ExTRI2 (1 up, 3 down); PMID 21317192, 24121269, 11739171, 35743167, 7589901
- SPRY2 (sprouty RTK signaling antagonist 2): ExTRI2; PMID 27748374
- STK17B (serine/threonine kinase 17b): ExTRI2, NTNU Curated (0 up, 2 down); PMID 23398943
- TBX21 (T-box transcription factor 21): ExTRI2; PMID 28423310
- TIMP2 (TIMP metallopeptidase inhibitor 2): ExTRI2; PMID 30833639
- TNNC2 (troponin C2, fast skeletal type): ExTRI2; PMID 24204667
- UXT (ubiquitously expressed prefoldin like chaperone): ExTRI2; PMID 37468105
- ZEB1 (zinc finger E-box binding homeobox 1): ExTRI2 (0 up, 2 down); PMID 24283570
- ZEB2 (zinc finger E-box binding homeobox 2): ExTRI2; PMID 30778251

Targets with no sign in the literature, given a positive sign by the database's default rules (79):
- CHAT (choline O-acetyltransferase): ExTRI2; PMID 12393272
- MZF1 (myeloid zinc finger 1): TRRUST; PMID 7565760
- CD1D (CD1d molecule): ExTRI2, GEREDB; PMID 20383148
- RARG (retinoic acid receptor gamma): TFactS
- IKZF1 (IKAROS family zinc finger 1): ExTRI2; PMID 22393465
- TNFSF10 (TNF superfamily member 10): ExTRI2; PMID 35930348
- H2AZ1 (H2A.Z variant histone 1): GEREDB; PMID 17931383
- HBB (hemoglobin subunit beta): ExTRI2; PMID 16861354
- TERF2IP (TERF2 interacting protein): ExTRI2; PMID 11545594
- SNHG10 (small nucleolar RNA host gene 10): ExTRI2; PMID 31101763
- ATR (ATR checkpoint kinase): ExTRI2; PMID 32001675
- HBA2 (hemoglobin subunit alpha 2): ExTRI2; PMID 23043469
- UCA1 (urothelial cancer associated 1): ExTRI2; PMID 30321081, 24273259
- HRH1 (histamine receptor H1): ExTRI2, TRRUST; PMID 24535227
- PLAUR (plasminogen activator, urokinase receptor): ExTRI2; PMID 28438516
- MCM4 (minichromosome maintenance complex component 4): NTNU Curated; PMID 17822556
- KLF4 (KLF transcription factor 4): ExTRI2; PMID 21261996
- LRIT1 (leucine rich repeat, Ig-like and transmembrane domains 1): ExTRI2; PMID 34975967
- RARA (retinoic acid receptor alpha): TFactS
- EREG (epiregulin): ExTRI2; PMID 10395921
- SEPHS2 (selenophosphate synthetase 2): ExTRI2; PMID 35108519
- SEMA5A (semaphorin 5A): ExTRI2; PMID 30454024
- HHEX (hematopoietically expressed homeobox): ExTRI2, GEREDB; PMID 15047729
- MMP7 (matrix metallopeptidase 7): ExTRI2; PMID 37701782
- RARB (retinoic acid receptor beta): TFactS
- GAST (gastrin): ExTRI2; PMID 30603088
- WAS (WASP actin nucleation promoting factor): TRRUST, DoRothEA_A; PMID 10066431
- SLAMF6 (SLAM family member 6): ExTRI2, GEREDB; PMID 20383148
- TSC22D3 (TSC22 domain family member 3): ExTRI2; PMID 15105423
- TLR2 (toll like receptor 2): ExTRI2; PMID 28438516
- DNM3 (dynamin 3): ExTRI2; PMID 18033314
- THBS2 (thrombospondin 2): ExTRI2, GEREDB; PMID 9694906
- HBS1L (HBS1 like translational GTPase): ExTRI2; PMID 22157820
- MYADM (myeloid associated differentiation marker): ExTRI2, NTNU Curated; PMID 22393465
- CXCL8 (C-X-C motif chemokine ligand 8): ExTRI2; PMID 29416593
- HMOX1 (heme oxygenase 1): ExTRI2; PMID 28438516
- MMP2 (matrix metallopeptidase 2): ExTRI2; PMID 37701782
- CYP2C9 (cytochrome P450 family 2 subfamily C member 9): ExTRI2; PMID 37218648
- HSP90B1 (heat shock protein 90 beta family member 1): ExTRI2; PMID 15778089
- STAT5A (signal transducer and activator of transcription 5A): ExTRI2; PMID 22393465
- EPO (erythropoietin): ExTRI2; PMID 25915923
- DHRS2 (dehydrogenase/reductase 2): ExTRI2, TRRUST, NTNU Curated, DoRothEA_A; PMID 15105423, 20547751
- MMP14 (matrix metallopeptidase 14): ExTRI2; PMID 37162337
- KLKB1 (kallikrein B1): ExTRI2; PMID 34837075
- AHI1 (Abelson helper integration site 1): ExTRI2; PMID 7911043
- TNF (tumor necrosis factor): ExTRI2; PMID 35426794
- SH2D1A (SH2 domain containing 1A): ExTRI2; PMID 20383148
- SIM2 (SIM bHLH transcription factor 2): ExTRI2, TRRUST, GEREDB, DoRothEA_A; PMID 11404025
- NLK (nemo like kinase): ExTRI2; PMID 30103947
- IGLL1 (immunoglobulin lambda like polypeptide 1): GEREDB; PMID 11745333
- PPP1R7 (protein phosphatase 1 regulatory subunit 7): ExTRI2; PMID 10231361
- LYST (lysosomal trafficking regulator): ExTRI2; PMID 34975967
- TGFB1 (transforming growth factor beta 1): ExTRI2; PMID 27174098
- B2M (beta-2-microglobulin): GEREDB; PMID 2523411
- IL2RA (interleukin 2 receptor subunit alpha): ExTRI2; PMID 36435781
- SLAMF1 (signaling lymphocytic activation molecule family member 1): ExTRI2, GEREDB; PMID 20383148
- IL1B (interleukin 1 beta): ExTRI2; PMID 28438516
- SMARCB1 (SWI/SNF related BAF chromatin remodeling complex subunit B1): ExTRI2; PMID 9468224
- TP53 (tumor protein p53): ExTRI2, GEREDB; PMID 18945670, 8616838
- EZH2 (enhancer of zeste 2 polycomb repressive complex 2 subunit): ExTRI2; PMID 31904978, 32844866
- AOX1 (aldehyde oxidase 1): ExTRI2; PMID 26438244
- DNASE1 (deoxyribonuclease 1): ExTRI2; PMID 30392435
- ST6GALNAC1 (ST6 N-acetylgalactosaminide alpha-2,6-sialyltransferase 1): ExTRI2; PMID 10788794
- TNFRSF14 (TNF receptor superfamily member 14): ExTRI2; PMID 15110170
- CD209 (CD209 molecule): ExTRI2; PMID 16051608
- RFX2 (regulatory factor X2): ExTRI2; PMID 20003220
- REM1 (RRAD and GEM like GTPase 1): ExTRI2; PMID 7700627
- WNT3 (Wnt family member 3): ExTRI2; PMID 15754041
- MELTF (melanotransferrin): ExTRI2; PMID 7671256
- IL2 (interleukin 2): ExTRI2; PMID 1585639
- ZBTB7B (zinc finger and BTB domain containing 7B): ExTRI2; PMID 21948191
- ALKBH5 (alkB homolog 5, RNA demethylase): ExTRI2; PMID 32402251
- SPOP (speckle type BTB/POZ protein): ExTRI2; PMID 34586738
- NANOG (Nanog homeobox): ExTRI2; PMID 21261996
- GJB2 (gap junction protein beta 2): NTNU Curated; PMID 24863159
- SMC4 (structural maintenance of chromosomes 4): ExTRI2; PMID 34868977
- ST6GALNAC2 (ST6 N-acetylgalactosaminide alpha-2,6-sialyltransferase 2): ExTRI2; PMID 10788794
- ARG1 (arginase 1): ExTRI2; PMID 1979025
- MAPK14 (mitogen-activated protein kinase 14): ExTRI2; PMID 27107996
